Enzyme class EC 4.1.3.-: Lyases > Carbon-carbon lyases > Oxo-acid-lyases

Members:

- EC 4.1.3.1: isocitrate lyase. D-threo-isocitrate = glyoxylate + succinate
- EC 4.1.3.2: Transferred entry: 2.3.3.9 (malate synthase)
- EC 4.1.3.3: N-acetylneuraminate lyase. aceneuramate = aldehydo-N-acetyl-D-mannosamine + pyruvate
- EC 4.1.3.4: hydroxymethylglutaryl-CoA lyase. (3S)-3-hydroxy-3-methylglutaryl-CoA = acetoacetate + acetyl-CoA
- EC 4.1.3.5: Transferred entry: 2.3.3.10 (hydroxymethylglutaryl-CoA synthase)
- EC 4.1.3.6: citrate (pro-3S)-lyase. citrate = oxaloacetate + acetate
- EC 4.1.3.7: Transferred entry: 2.3.3.1 (citrate (Si)-synthase)
- EC 4.1.3.8: Transferred entry: 2.3.3.8 (ATP citrate synthase)
- EC 4.1.3.9: Transferred entry: 2.3.3.11 (2-hydroxyglutarate synthase)
- EC 4.1.3.10: Transferred entry: 2.3.3.7 (3-ethylmalate synthase)
- EC 4.1.3.11: Transferred entry: 2.3.3.12 (3-propylmalate synthase)
- EC 4.1.3.12: Transferred entry: 2.3.3.13 (2-isopropylmalate synthase)
- EC 4.1.3.13: oxalomalate lyase. 3-oxalomalate = oxaloacetate + glyoxylate
- EC 4.1.3.14: L-erythro-3-hydroxyaspartate aldolase. (3R)-3-hydroxy-L-aspartate = glyoxylate + glycine
- EC 4.1.3.15: Transferred entry: 2.2.1.5 (2-hydroxy-3-oxoadipate synthase)
- EC 4.1.3.16: 4-hydroxy-2-oxoglutarate aldolase. (1) (4R)-4-hydroxy-2-oxoglutarate = glyoxylate + pyruvate. (2) (4S)-4-hydroxy-2-oxoglutarate = glyoxylate + pyruvate
- EC 4.1.3.17: 4-hydroxy-4-methyl-2-oxoglutarate aldolase. (1) 4-hydroxy-4-methyl-2-oxoglutarate = 2 pyruvate. (2) 2-hydroxy-4-oxobutane-1,2,4-tricarboxylate = oxaloacetate + pyruvate
- EC 4.1.3.18: Transferred entry: 2.2.1.6 (acetolactate synthase)
- EC 4.1.3.19: Transferred entry: 2.5.1.56 (N-acetylneuraminate synthase)
- EC 4.1.3.20: Transferred entry: 2.5.1.57 (N-acylneuraminate-9-phosphate synthase)
- EC 4.1.3.21: Transferred entry: 2.3.3.14 (homocitrate synthase)
- EC 4.1.3.22: citramalate lyase. (3S)-citramalate = acetate + pyruvate
- EC 4.1.3.23: Transferred entry: 2.3.3.2 (decylcitrate synthase)
- EC 4.1.3.24: malyl-CoA lyase. (1) (S)-malyl-CoA = glyoxylate + acetyl-CoA. (2) (2R,3S)-beta-methylmalyl-CoA = propanoyl-CoA + glyoxylate
- EC 4.1.3.25: (S)-citramalyl-CoA lyase. (3S)-citramalyl-CoA = pyruvate + acetyl-CoA
- EC 4.1.3.26: 3-hydroxy-3-isohexenylglutaryl-CoA lyase. 3-hydroxy-3-(4-methylpent-3-en-1-yl)glutaryl-CoA = 7-methyl-3-oxooct-6-enoyl-CoA + acetate
- EC 4.1.3.27: anthranilate synthase. chorismate + L-glutamine = anthranilate + pyruvate + L-glutamate + H(+)
- EC 4.1.3.28: Transferred entry: 2.3.3.3 (citrate (Re)-synthase)
- EC 4.1.3.29: Transferred entry: 2.3.3.4 (decylhomocitrate synthase)
- EC 4.1.3.30: methylisocitrate lyase. (2S,3R)-3-hydroxybutane-1,2,3-tricarboxylate = pyruvate + succinate
- EC 4.1.3.31: Transferred entry: 2.3.3.5 (2-methylcitrate synthase)
- EC 4.1.3.32: 2,3-dimethylmalate lyase. (2R,3S)-2,3-dimethylmalate = propanoate + pyruvate
- EC 4.1.3.33: Transferred entry: 2.3.3.6 (2-ethylmalate synthase)
- EC 4.1.3.34: citryl-CoA lyase. (3S)-citryl-CoA = oxaloacetate + acetyl-CoA
- EC 4.1.3.35: (1-hydroxycyclohexan-1-yl)acetyl-CoA lyase. (1-hydroxycyclohexan-1-yl)acetyl-CoA = cyclohexanone + acetyl-CoA
- EC 4.1.3.36: 1,4-dihydroxy-2-naphthoyl-CoA synthase. 2-succinylbenzoyl-CoA + H(+) = 1,4-dihydroxy-2-naphthoyl-CoA + H2O
- EC 4.1.3.37: Transferred entry: 2.2.1.7 (1-deoxy-D-xylulose-5-phosphate synthase)
- EC 4.1.3.38: aminodeoxychorismate lyase. 4-amino-4-deoxychorismate = 4-aminobenzoate + pyruvate + H(+)
- EC 4.1.3.39: 4-hydroxy-2-oxovalerate aldolase. (S)-4-hydroxy-2-oxopentanoate = acetaldehyde + pyruvate
- EC 4.1.3.40: chorismate lyase. chorismate = 4-hydroxybenzoate + pyruvate
- EC 4.1.3.41: 3-hydroxy-D-aspartate aldolase. (1) (3S)-3-hydroxy-D-aspartate = glyoxylate + glycine. (2) (3R)-3-hydroxy-D-aspartate = glyoxylate + glycine
- EC 4.1.3.42: (4S)-4-hydroxy-2-oxoglutarate aldolase. (4S)-4-hydroxy-2-oxoglutarate = glyoxylate + pyruvate
- EC 4.1.3.43: 4-hydroxy-2-oxohexanoate aldolase. (S)-4-hydroxy-2-oxohexanoate = propanal + pyruvate
- EC 4.1.3.44: tRNA 4-demethylwyosine synthase (AdoMet-dependent). N(1)-methylguanosine(37) in tRNA(Phe) + pyruvate + S-adenosyl-L-methionine = 4-demethylwyosine(37) in tRNA(Phe) + 5'-deoxyadenosine + L-methionine + CO2 + H2O
- EC 4.1.3.45: 3-hydroxybenzoate synthase. chorismate = 3-hydroxybenzoate + pyruvate
- EC 4.1.3.46: (R)-citramalyl-CoA lyase. (3R)-citramalyl-CoA = pyruvate + acetyl-CoA
- EC 4.1.3.n1: Transferred entry: 4.1.3.43 (4-hydroxy-2-oxohexanoate aldolase)
